pathway: Isoflavonoid biosynthesis

ModelSEED model template for Gram-positive bacteria, version 7. Each reaction is followed by the functional roles that bring it into a model.

NADP + Dihydrobiochanin A <=> NADPH + H+ + Biochanin A (rxn02119; conditional)
NADPH + O2 + H+ + Biochanin A => H2O + NADP + Dehydroferreirin (rxn04416; conditional)
NADP + 2'-Hydroxydihydrodaidzein <=> NADPH + H+ + 2'-Hydroxydaidzein (rxn02784; conditional)
NADPH + O2 + Liquiritigenin => H2O + NADP + 6,7,4'-Trihydroxyflavanone (rxn07525; conditional)
NADPH + O2 + H+ + 6,7,4'-Trihydroxyflavanone => H2O + NADP + 2,6,7,4'-Tetrahydroxyisoflavanone (rxn07529; conditional)
UDP-glucose + Glycitein <=> UDP + Glycitin (rxn07532; conditional)
Malonyl-CoA + Glycitin => CoA + Malonylglycitin (rxn07533; conditional)
2,7-Dihydroxy-4'-methoxyisoflavanone <=> H2O + Formononetin (rxn07537; conditional)
NADPH + O2 + H+ + Formononetin => H2O + NADP + Calycosin (rxn02156; conditional)
Daidzein <=> Anhydroglycinol (rxn07539; gapfilling)
S-Adenosyl-L-methionine + Daidzein <=> S-Adenosyl-homocysteine + H+ + Formononetin (rxn04419; conditional)
NADPH + O2 + H+ + Formononetin => H2O + NADP + 2'-Hydroformononetin (rxn04415; conditional)
NADPH + H+ + 2'-Hydroformononetin <=> NADP + Vestitone (rxn04417; conditional)
NADPH + H+ + 2'-Hydroxydihydrodaidzein <=> H2O + NADP + (6aR,11aR)-3,9-Dihydroxypterocarpan (rxn07542; conditional)
NADPH + O2 + H+ + (6aR,11aR)-3,9-Dihydroxypterocarpan => H2O + NADP + (-)-Glycinol (rxn02470; conditional)
DMAPP + (-)-Glycinol => PPi + H+ + Glyceocarpin (rxn05032; conditional)
NADPH + O2 + H+ + Glyceocarpin => 2 H2O + NADP + (-)-Glyceollin II (rxn04974; conditional)
7-Hydroxy-2',4',5'-trimethoxyisoflavone <=> 9-Demethylmunduserone (rxn07550; gapfilling)
UDP-glucose + (-)-Medicarpin <=> UDP + (-)-Medicocarpin (rxn07554; conditional)
Malonyl-CoA + (-)-Medicocarpin => CoA + Medicarpin 3-O-glucoside-6'-malonate (rxn07555; conditional)
NADPH + H+ + (+)-Sophorol <=> H2O + NADP + (+)-Maackiain (rxn07562; conditional)
NADPH + H+ + (-)-Sophorol <=> H2O + NADP + (-)-Maackiain (rxn07566; conditional)
UDP-glucose + (-)-Maackiain <=> UDP + Trifolirhizin (rxn07567; conditional)
Malonyl-CoA + Trifolirhizin => CoA + (-)-Maackiain-3-O-glucosyl-6''-O-malonate (rxn07568; conditional)
NADPH + O2 + H+ + Liquiritigenin => H2O + NADP + 2,7,4'-Trihydroxyisoflavanone (rxn07591; conditional)
2,7,4'-Trihydroxyisoflavanone <=> H2O + Daidzein (rxn05065; conditional)
NADPH + O2 + H+ + Daidzein => H2O + NADP + 2'-Hydroxydaidzein (rxn04458; conditional)
NADPH + O2 + H+ + Naringenin => H2O + NADP + 2-Hydroxy-2,3-dihydrogenistein (rxn07592; conditional)
2-Hydroxy-2,3-dihydrogenistein <=> H2O + Genistein (rxn04608; conditional)
S-Adenosyl-L-methionine + Genistein <=> S-Adenosyl-homocysteine + H+ + Biochanin A (rxn02098; conditional)
UDP-glucose + Biochanin A <=> UDP + Biochanin A-beta-D-glucoside (rxn04610; conditional)
Malonyl-CoA + Biochanin A-beta-D-glucoside => CoA + Biochanin A 7-O-(6-O-malonyl-beta-D-glucoside) (rxn04611; conditional)
UDP-glucose + Genistein <=> UDP + Genistin (rxn02099; conditional)
Malonyl-CoA + Genistin => CoA + Malonylgenistin (rxn07571; conditional)
NADPH + O2 + H+ + Genistein => H2O + NADP + 2'-Hydroxygenistein (rxn04459; conditional)
S-Adenosyl-L-methionine + Genistein <=> S-Adenosyl-homocysteine + H+ + Prunetin (rxn04609; conditional)
NADPH + O2 + H+ + Glyceocarpin => 2 H2O + NADP + Glyceollin III (rxn04975; conditional)
NADPH + O2 + H+ + 4-Dimethylallylglycinol => 2 H2O + NADP + Glyceollin (rxn04976; conditional)
DMAPP + (-)-Glycinol => PPi + H+ + 4-Dimethylallylglycinol (rxn05033; conditional)
UDP-glucose + Daidzein <=> UDP + Daidzin (rxn07534; conditional)
Malonyl-CoA + Daidzin => CoA + Malonyldaidzin (rxn07535; conditional)
S-Adenosyl-L-methionine + Daidzein <=> S-Adenosyl-homocysteine + H+ + Isoformononetin (rxn07538; conditional)
UDP-glucose + Formononetin <=> UDP + Ononin (rxn07543; conditional)
Malonyl-CoA + Ononin => CoA + Formononetin 7-O-glucoside-6''-O-malonate (rxn07545; conditional)
NADPH + O2 + H+ + Biochanin A => H2O + NADP + Pratensein (rxn07590; conditional)